MNXR180020: UDP-glucose:hydroquinone-O-b-D-glucosyltransferase

Reaction: UDP (MNXM1102128) + (GlcNAc)4(Man)3(Xyl)1(Asn)1 (MNXM174089) = UDP-alpha-D-xylose (MNXM1363954) + (GlcNAc)4(Man)3(Asn)1 (MNXM728828)
Not balanced or not checked.
Compounds:
- UDP (MNXM1102128; chebi:58223), C9H11N2O12P2, charge -3, SMILES O=C1C=CN([C@@H]2O[C@H](COP(=O)([O-])OP(=O)([O-])[O-])[C@@H](O)[C@H]2O)C(=O)N1
- (GlcNAc)4(Man)3(Xyl)1(Asn)1 (MNXM174089; seedM:cpd21623)
- UDP-alpha-D-xylose (MNXM1363954; chebi:57632), C14H20N2O16P2, charge -2, SMILES O=C1C=CN([C@@H]2O[C@H](COP(=O)([O-])OP(=O)([O-])O[C@H]3OC[C@@H](O)[C@H](O)[C@H]3O)[C@@H](O)[C@H]2O)C(=O)N1
- (GlcNAc)4(Man)3(Asn)1 (MNXM728828; seedM:cpd21512)
EC numbers: 2.4.2.38 (glycoprotein 2-beta-D-xylosyltransferase)

The same reaction in each source database:
- ModelSEED rxn31714 (UDP-glucose:hydroquinone-O-b-D-glucosyltransferase; R06016_c): UDP-xylose + (GlcNAc)4(Man)3(Asn)1 = UDP + (GlcNAc)4(Man)3(Xyl)1(Asn)1
